Reaction: NADH (MNXM10) + 2 H(+) (MNXM1) + 2,3-dihydroxybenzoate (MNXM455) + O2 (MNXM735438) = CO2 (MNXM13) + 1,2,3-trihydroxybenzene (MNXM1775) + NAD(+) (MNXM8) + H2O (WATER)
Mass and charge balanced.

The same reaction in each source database:
- MetaCyc: 2,3-dihydroxybenzoate + dioxygen + NADH + 2 H+ => pyrogallol + NAD+ + H2O + CO2
- ModelSEED: NADH + O2 + 2 H+ + 2,3-Dihydroxybenzoate = H2O + NAD + CO2 + Pyrogallol

Names: 2,3-dihydroxybenzoate hydroxylase; RXN-13172.c
EC numbers: 1.14.13; 1.14.13.-
Source identifiers: MetaCyc RXN-13172, ModelSEED rxn23441
MetaNetX MNXR117938
